Left side:
- (5Z)-dodecenoyl-CoA [cis-dodec-5-enoyl-CoA(4-)]: CHEBI:230464; formula C33H52N7O17P3S, charge -4; SMILES CCCCCC/C=C\CCCC(=O)SCCNC(=O)CCNC(=O)[C@H](O)C(C)(C)COP(=O)([O-])OP(=O)([O-])OC[C@H]1O[C@@H](n2cnc3c(N)ncnc32)[C@H](O)[C@@H]1OP(=O)([O-])[O-]
- oxidized [electron-transfer flavoprotein]: GENERIC:10685; reactive part FAD (CHEBI:57692)
- H(+) [hydron]: CHEBI:15378; formula H, charge 1; SMILES [H+]
Right side:
- (2E,5Z)-dodecadienoyl-CoA [(E,Z)-dodeca-2,5-dienoyl-CoA(4−)]: CHEBI:232684; formula C33H50N7O17P3S, charge -4; SMILES CCCCCC/C=C\C/C=C/C(=O)SCCNC(=O)CCNC(=O)[C@H](O)C(C)(C)COP(=O)([O-])OP(=O)([O-])OC[C@H]1O[C@@H](n2cnc3c(N)ncnc32)[C@H](O)[C@@H]1OP(=O)([O-])[O-]
- reduced [electron-transfer flavoprotein]: GENERIC:10686; reactive part FADH2 (CHEBI:58307)
Reaction SMILES (left to right): CCCCCC/C=C\CCCC(=O)SCCNC(=O)CCNC(=O)[C@H](O)C(C)(C)COP(=O)([O-])OP(=O)([O-])OC[C@H]1O[C@@H](N2C=NC3=C2N=CN=C3N)[C@H](O)[C@@H]1OP(=O)([O-])[O-].CC1=CC2=C(C=C1C)N(C[C@H](O)[C@H](O)[C@H](O)COP(=O)([O-])OP(=O)([O-])OC[C@H]1O[C@@H](N3C=NC4=C3N=CN=C4N)[C@H](O)[C@@H]1O)C1=NC(=O)[N-]C(=O)C1=N2.[H+]>>CCCCCC/C=C\C/C=C/C(=O)SCCNC(=O)CCNC(=O)[C@H](O)C(C)(C)COP(=O)([O-])OP(=O)([O-])OC[C@H]1O[C@@H](N2C=NC3=C2N=CN=C3N)[C@H](O)[C@@H]1OP(=O)([O-])[O-].CC1=CC2=C(C=C1C)N(C[C@H](O)[C@H](O)[C@H](O)COP(=O)([O-])OP(=O)([O-])OC[C@H]1O[C@@H](N3C=NC4=C3N=CN=C4N)[C@H](O)[C@@H]1O)C1=C(N2)C(=O)NC(=O)N1
Status: preliminary, chemically balanced.

Enzymes curated in Swiss-Prot (13 proteins, 6 organisms):
- Bos taurus (Bovine): ACADVL, Very long-chain specific acyl-CoA dehydrogenase, mitochondrial (P48818; physiological direction left-to-right; by similarity)
- Homo sapiens (Human): ACADL, Long-chain specific acyl-CoA dehydrogenase, mitochondrial (P28330; physiological direction left-to-right; curator inference; PMID:17564966); ACADVL, Very long-chain acyl-CoA dehydrogenase, mitochondrial (P49748; physiological direction left-to-right; curator inference; PMID:17564966); ACAD9, Complex I assembly factor ACAD9, mitochondrial (Q9H845; physiological direction left-to-right; curator inference; PMID:16020546, PMID:17564966)
- Macaca fascicularis (Crab-eating macaque) (Cynomolgus monkey): ACADL, Long-chain specific acyl-CoA dehydrogenase, mitochondrial (Q60HI0; physiological direction left-to-right; by similarity); ACADVL, Very long-chain specific acyl-CoA dehydrogenase, mitochondrial (Q8HXY7; physiological direction left-to-right; by similarity)
- Mus musculus (Mouse): Acadvl, Very long-chain specific acyl-CoA dehydrogenase, mitochondrial (P50544; physiological direction left-to-right; by similarity); Acadl, Long-chain specific acyl-CoA dehydrogenase, mitochondrial (P51174; physiological direction left-to-right; by similarity); Acad9, Complex I assembly factor ACAD9, mitochondrial (Q8JZN5; physiological direction left-to-right; by similarity)
- Rattus norvegicus (Rat): Acad9, Complex I assembly factor ACAD9, mitochondrial (B1WC61; physiological direction left-to-right; by similarity); Acadl, Long-chain specific acyl-CoA dehydrogenase, mitochondrial (P15650; physiological direction left-to-right; by similarity); Acadvl, Very long-chain specific acyl-CoA dehydrogenase, mitochondrial (P45953; physiological direction left-to-right; by similarity)
- Sus scrofa (Pig): ACADL, Long-chain specific acyl-CoA dehydrogenase, mitochondrial (P79274; physiological direction left-to-right; by similarity)

Literature: PMID:26474213

These participants make up RHEA:82951: (5Z)-dodecenoyl-CoA + oxidized [electron-transfer flavoprotein] + H(+) = (2E,5Z)-dodecadienoyl-CoA + reduced [electron-transfer flavoprotein]
Gene Ontology function: GO:0070991 medium-chain fatty acyl-CoA dehydrogenase activity
Comment: Inferred from experimental evidence in parent RHEA:14477.
Specific form of: a medium-chain 2,3-saturated fatty acyl-CoA + oxidized [electron-transfer flavoprotein] + H(+) = a medium-chain (2E)-enoyl-CoA + reduced [electron-transfer flavoprotein] (RHEA:14477)
